TCF23 (Homo sapiens): relations recorded in Comparative Toxicogenomics Database

TCF23 is affected by S-(1,2-dichlorovinyl)-L-cysteine [PMID 35811015]; benzo[a]pyrene [PMID 27901495]; lipopolysaccharide [PMID 35811015]; tris(2-butoxyethyl) phosphate [PMID 29024780].